Coroglaucigenin-3-o-alpha-L-rhamnopyranoside
KEGG compound C17524

## Properties
* Formula: C29H44O9
* Exact mass: 536.2985
* Mol weight: 536.6543

## Classification
* Glycosides > O-glycosides > Cardiac glycosides

## Cross-references
* PubChem: 96023869
* ChEBI: 81157
* NIKKAJI: J83.574I
